Equation: 4-hydroxybutanoate + NADP(+) = succinate semialdehyde + NADPH + H(+)
Left side:
- 4-hydroxybutanoate [4-hydroxybutyrate]: CHEBI:16724; formula C4H7O3, charge -1; SMILES O=C([O-])CCCO
- NADP(+) [NADP(3−)]: CHEBI:58349; formula C21H25N7O17P3, charge -3; SMILES NC(=O)c1ccc[n+]([C@@H]2O[C@H](COP(=O)([O-])OP(=O)([O-])OC[C@H]3O[C@@H](n4cnc5c(N)ncnc54)[C@H](OP(=O)([O-])[O-])[C@@H]3O)[C@@H](O)[C@H]2O)c1
Right side:
- succinate semialdehyde [4-oxobutanoate]: CHEBI:57706; formula C4H5O3, charge -1; SMILES O=CCCC(=O)[O-]
- NADPH [NADPH(4−)]: CHEBI:57783; formula C21H26N7O17P3, charge -4; SMILES NC(=O)C1=CN([C@@H]2O[C@H](COP(=O)([O-])OP(=O)([O-])OC[C@H]3O[C@@H](n4cnc5c(N)ncnc54)[C@H](OP(=O)([O-])[O-])[C@@H]3O)[C@@H](O)[C@H]2O)C=CC1
- H(+) [hydron]: CHEBI:15378; formula H, charge 1; SMILES [H+]
Reaction SMILES (left to right): O=C([O-])CCCO.NC(=O)C1=CC=C[N+]([C@@H]2O[C@H](COP(=O)([O-])OP(=O)([O-])OC[C@H]3O[C@@H](N4C=NC5=C4N=CN=C5N)[C@H](OP(=O)([O-])[O-])[C@@H]3O)[C@@H](O)[C@H]2O)=C1>>O=CCCC(=O)[O-].NC(=O)C1=CN([C@@H]2O[C@H](COP(=O)([O-])OP(=O)([O-])OC[C@H]3O[C@@H](N4C=NC5=C4N=CN=C5N)[C@H](OP(=O)([O-])[O-])[C@@H]3O)[C@@H](O)[C@H]2O)C=CC1.[H+]
Status: approved, chemically balanced.

Enzymes curated in Swiss-Prot (5 proteins, 4 organisms):
- Arabidopsis thaliana (Mouse-ear cress): GLYR2 (F4I907; experimental; PMID:18495639); GLYR1 (Q9LSV0; experimental)
- Homo sapiens (Human): AKR7A2 (O43488; experimental; PMID:10510318)
- Mus musculus (Mouse): Akr7a2 (Q8CG76; experimental; PMID:16460003)
- Rattus norvegicus (Rat): Akr7a2 (Q8CG45)

Literature: PMID:45199, PMID:19684143, PMID:10510318, PMID:16460003

Enzyme classification: EC 1.1.1.n11, succinic semialdehyde reductase
Cross-references: MetaCyc RXN-11002; KEGG R09281
Rhea entry RHEA:26381.
